A lipid-related gene of Macaca mulatta (LIPID MAPS Proteome Database).

The entry described above is Osbp2, oxysterol binding protein 2 (Macaca mulatta).